Compound: 2-Hydroxy-3-keto-5-methylthiopentenyl-1-phosphate
KEGG compound C15651
Also called: 2-Hydroxy-5-(methylthio)-3-oxopent-1-enyl phosphate; 2-Hydroxy-5-(methylsulfanyl)-3-oxopent-1-enyl phosphate

Properties
- Formula: C6H11O6PS
- Exact mass: 242.0014
- Mol weight: 242.19

Reactions
- 2,3-Diketo-5-methylthiopentyl-1-phosphate <=> 2-Hydroxy-3-keto-5-methylthiopentenyl-1-phosphate (R07393, EC 3.1.3.77, 5.3.2.5)
- 2-Hydroxy-3-keto-5-methylthiopentenyl-1-phosphate + H2O <=> 1,2-Dihydroxy-5-(methylthio)pent-1-en-3-one + Orthophosphate (R07394, EC 3.1.3.77, 3.1.3.87)

Pathways
- Cysteine and methionine metabolism (map00270)
- Metabolic pathways (map01100)

Modules
- Methionine salvage pathway (M00034)

Cross-references
- PubChem: 17396641
- NIKKAJI: J1.971.656B
